Potassium Chloride
Homo sapiens, Comparative Toxicogenomics Database, MeSH D011189

Potassium Chloride results in increased expression of mRNA:
- CYP11B1, CYP11B2 (PMID 18331727)
- FOSB, NR4A1 (PMID 29691375)

Potassium Chloride results in increased activity of protein:
- KLK8 (PMID 16800733)
- PGR (PMID 9879984)

Interactions in context:
- [Dronabinol results in decreased susceptibility to Potassium Chloride] which results in increased expression of ADM5 mRNA (PMID 29691375)
- [Dronabinol results in decreased susceptibility to Potassium Chloride] which results in increased expression of ARID3A mRNA (PMID 29691375)
- [Dronabinol results in decreased susceptibility to Potassium Chloride] which results in increased expression of ARID5B mRNA (PMID 29691375)
- Potassium Chloride inhibits the reaction [ATP1A3 protein binds to Ouabain] (PMID 24631656)
- [Dronabinol results in decreased susceptibility to Potassium Chloride] which results in increased expression of BCL2L10 mRNA (PMID 29691375)
- [Dronabinol results in decreased susceptibility to Potassium Chloride] which results in decreased expression of BTG2 mRNA (PMID 29691375)
- [Dronabinol results in decreased susceptibility to Potassium Chloride] which results in decreased expression of C1ORF74 mRNA (PMID 29691375)
- Nifedipine inhibits the reaction [[Potassium Chloride co-treated with CACNA1C protein alternative form] results in increased phosphorylation of CREB1 protein] (PMID 20128810)
- Peroxynitrous Acid inhibits the reaction [[Potassium Chloride co-treated with CACNA1C protein alternative form] results in increased phosphorylation of CREB1 protein] (PMID 20128810)
- [Potassium Chloride co-treated with CACNA1C protein alternative form] results in increased phosphorylation of CREB1 protein (PMID 20128810)
- CAV3 protein affects the reaction [Potassium Chloride results in increased uptake of Calcium] (PMID 21294223)
- [Dronabinol results in decreased susceptibility to Potassium Chloride] which results in decreased expression of CCDC71 mRNA (PMID 29691375)
- [Dronabinol results in decreased susceptibility to Potassium Chloride] which results in increased expression of CCNP mRNA (PMID 29691375)
- [Dronabinol results in decreased susceptibility to Potassium Chloride] which results in increased expression of CHRNA10 mRNA (PMID 29691375)
- [Dronabinol results in decreased susceptibility to Potassium Chloride] which results in decreased expression of CIRBP mRNA (PMID 29691375)
- [Dronabinol results in decreased susceptibility to Potassium Chloride] which results in decreased expression of CPT2 mRNA (PMID 29691375)
- benidipine inhibits the reaction [Potassium Chloride results in increased expression of CYP11B1 mRNA] (PMID 18331727)
- benidipine inhibits the reaction [Potassium Chloride results in increased expression of CYP11B2 mRNA] (PMID 18331727)
- [Dronabinol results in decreased susceptibility to Potassium Chloride] which results in increased expression of DCAF4L1 mRNA (PMID 29691375)
- [Dronabinol results in decreased susceptibility to Potassium Chloride] which results in decreased expression of DORIP1 mRNA (PMID 29691375)
- [Dronabinol results in decreased susceptibility to Potassium Chloride] which results in increased expression of FAM53C mRNA (PMID 29691375)
- [Dronabinol results in decreased susceptibility to Potassium Chloride] which results in increased expression of FASTKD5 mRNA (PMID 29691375)
- [Dronabinol results in decreased susceptibility to Potassium Chloride] which results in increased expression of FBXO33 mRNA (PMID 29691375)
- [Dronabinol results in decreased susceptibility to Potassium Chloride] which results in increased expression of FERMT3 mRNA (PMID 29691375)
- Dronabinol inhibits the reaction [Potassium Chloride results in increased expression of FOSB mRNA] (PMID 29691375)
- [Dronabinol results in decreased susceptibility to Potassium Chloride] which results in increased expression of GPR75 mRNA (PMID 29691375)
- [Dronabinol results in decreased susceptibility to Potassium Chloride] which results in decreased expression of HPS6 mRNA (PMID 29691375)
- Potassium Chloride affects the reaction [diethyl phthalate affects the expression of ICAM1 protein] (PMID 30842373)
- Potassium Chloride affects the reaction [Dinitrochlorobenzene affects the expression of ICAM1 protein] (PMID 30842373)
- Potassium Chloride affects the reaction [Lipopolysaccharides affects the expression of ICAM1 protein] (PMID 30842373)
- Potassium Chloride affects the reaction [Salicylic Acid affects the expression of ICAM1 protein] (PMID 30842373)
- [Dronabinol results in decreased susceptibility to Potassium Chloride] which results in decreased expression of IFT70B mRNA (PMID 29691375)
- Potassium Chloride inhibits the reaction [Asbestos, Crocidolite results in increased secretion of IL1B protein] (PMID 18403674)
- Potassium Chloride inhibits the reaction [titanium dioxide results in increased secretion of IL1B protein] (PMID 30320338)
- [Dronabinol results in decreased susceptibility to Potassium Chloride] which results in decreased expression of INHBB mRNA (PMID 29691375)
- sodium arsenite promotes the reaction [Potassium Chloride results in increased secretion of INS protein] (PMID 20100676)
- [Dronabinol results in decreased susceptibility to Potassium Chloride] which results in increased expression of JMJD6 mRNA (PMID 29691375)
- [Dronabinol results in decreased susceptibility to Potassium Chloride] which results in decreased expression of JRKL mRNA (PMID 29691375)
- [Dronabinol results in decreased susceptibility to Potassium Chloride] which results in increased expression of KLHL15 mRNA (PMID 29691375)
- [Dronabinol results in decreased susceptibility to Potassium Chloride] which results in increased expression of LATS2 mRNA (PMID 29691375)
- [Dronabinol results in decreased susceptibility to Potassium Chloride] which results in decreased expression of LFNG mRNA (PMID 29691375)
- [Dronabinol results in decreased susceptibility to Potassium Chloride] which results in decreased expression of LIPT2 mRNA (PMID 29691375)
- LPL protein results in increased susceptibility to Potassium Chloride (PMID 11786490)
- [Dronabinol results in decreased susceptibility to Potassium Chloride] which results in decreased expression of MED7 mRNA (PMID 29691375)
- [Dronabinol results in decreased susceptibility to Potassium Chloride] which results in decreased expression of METTL18 mRNA (PMID 29691375)
- Potassium Chloride promotes the reaction [MPO protein results in increased oxidation of dibromoacetonitrile] (PMID 25614581)
- Potassium Chloride promotes the reaction [[MPO protein results in increased oxidation of dibromoacetonitrile] which results in increased chemical synthesis of Cyanides] (PMID 25614581)
- [Dronabinol results in decreased susceptibility to Potassium Chloride] which results in increased expression of MURC mRNA (PMID 29691375)
- Dronabinol inhibits the reaction [Potassium Chloride results in increased expression of NR4A1 mRNA] (PMID 29691375)
- [Dronabinol results in decreased susceptibility to Potassium Chloride] which results in decreased expression of PARS2 mRNA (PMID 29691375)
- [Dronabinol results in decreased susceptibility to Potassium Chloride] which results in decreased expression of PGBD4 mRNA (PMID 29691375)
- [Dronabinol results in decreased susceptibility to Potassium Chloride] which results in increased expression of RASSF1 mRNA (PMID 29691375)
- [Dronabinol results in decreased susceptibility to Potassium Chloride] which results in decreased expression of RASSF10 mRNA (PMID 29691375)
- [Dronabinol results in decreased susceptibility to Potassium Chloride] which results in increased expression of RCVRN mRNA (PMID 29691375)
- [Dronabinol results in decreased susceptibility to Potassium Chloride] which results in increased expression of RHO mRNA (PMID 29691375)
- [Dronabinol results in decreased susceptibility to Potassium Chloride] which results in increased expression of RIT1 mRNA (PMID 29691375)
- [Dronabinol results in decreased susceptibility to Potassium Chloride] which results in increased expression of RRAGC mRNA (PMID 29691375)
- [Dronabinol results in decreased susceptibility to Potassium Chloride] which results in decreased expression of SENP8 mRNA (PMID 29691375)
- [Dronabinol results in decreased susceptibility to Potassium Chloride] which results in increased expression of SFPQ mRNA (PMID 29691375)
- [Dronabinol results in decreased susceptibility to Potassium Chloride] which results in increased expression of SLC2A9 mRNA (PMID 29691375)
- [Dronabinol results in decreased susceptibility to Potassium Chloride] which results in increased expression of SLC38A2 mRNA (PMID 29691375)
- [Dronabinol results in decreased susceptibility to Potassium Chloride] which results in decreased expression of SMIM5 mRNA (PMID 29691375)
- [Dronabinol results in decreased susceptibility to Potassium Chloride] which results in increased expression of TEX10 mRNA (PMID 29691375)
- [Dronabinol results in decreased susceptibility to Potassium Chloride] which results in decreased expression of TGDS mRNA (PMID 29691375)
- [Dronabinol results in decreased susceptibility to Potassium Chloride] which results in decreased expression of TGIF1 mRNA (PMID 29691375)
- [Dronabinol results in decreased susceptibility to Potassium Chloride] which results in decreased expression of THAP6 mRNA (PMID 29691375)
- [Dronabinol results in decreased susceptibility to Potassium Chloride] which results in decreased expression of TIGD6 mRNA (PMID 29691375)
- [Dronabinol results in decreased susceptibility to Potassium Chloride] which results in decreased expression of TMEM136 mRNA (PMID 29691375)
- [Dronabinol results in decreased susceptibility to Potassium Chloride] which results in decreased expression of TMEM177 mRNA (PMID 29691375)
- [Dronabinol results in decreased susceptibility to Potassium Chloride] which results in decreased expression of WDR5B mRNA (PMID 29691375)
- [Dronabinol results in decreased susceptibility to Potassium Chloride] which results in increased expression of YY1 mRNA (PMID 29691375)
- [Dronabinol results in decreased susceptibility to Potassium Chloride] which results in decreased expression of ZC3H10 mRNA (PMID 29691375)
- [Dronabinol results in decreased susceptibility to Potassium Chloride] which results in decreased expression of ZCCHC9 mRNA (PMID 29691375)
- [Dronabinol results in decreased susceptibility to Potassium Chloride] which results in decreased expression of ZKSCAN7 mRNA (PMID 29691375)
- [Dronabinol results in decreased susceptibility to Potassium Chloride] which results in decreased expression of ZNF181 mRNA (PMID 29691375)
- [Dronabinol results in decreased susceptibility to Potassium Chloride] which results in increased expression of ZNF286B mRNA (PMID 29691375)
- [Dronabinol results in decreased susceptibility to Potassium Chloride] which results in decreased expression of ZNF287 mRNA (PMID 29691375)
- [Dronabinol results in decreased susceptibility to Potassium Chloride] which results in decreased expression of ZNF30 mRNA (PMID 29691375)
- [Dronabinol results in decreased susceptibility to Potassium Chloride] which results in decreased expression of ZNF396 mRNA (PMID 29691375)
- [Dronabinol results in decreased susceptibility to Potassium Chloride] which results in decreased expression of ZNF397 mRNA (PMID 29691375)
- [Dronabinol results in decreased susceptibility to Potassium Chloride] which results in decreased expression of ZNF572 mRNA (PMID 29691375)
- [Dronabinol results in decreased susceptibility to Potassium Chloride] which results in increased expression of ZNF574 mRNA (PMID 29691375)
- [Dronabinol results in decreased susceptibility to Potassium Chloride] which results in decreased expression of ZNF587B mRNA (PMID 29691375)
- [Dronabinol results in decreased susceptibility to Potassium Chloride] which results in decreased expression of ZNF606 mRNA (PMID 29691375)
- [Dronabinol results in decreased susceptibility to Potassium Chloride] which results in decreased expression of ZNF624 mRNA (PMID 29691375)
- [Dronabinol results in decreased susceptibility to Potassium Chloride] which results in decreased expression of ZNF658 mRNA (PMID 29691375)
- [Dronabinol results in decreased susceptibility to Potassium Chloride] which results in decreased expression of ZNF678 mRNA (PMID 29691375)
- [Dronabinol results in decreased susceptibility to Potassium Chloride] which results in decreased expression of ZNF691 mRNA (PMID 29691375)
- [Dronabinol results in decreased susceptibility to Potassium Chloride] which results in decreased expression of ZNF7 mRNA (PMID 29691375)
- [Dronabinol results in decreased susceptibility to Potassium Chloride] which results in decreased expression of ZNF766 mRNA (PMID 29691375)
- [Dronabinol results in decreased susceptibility to Potassium Chloride] which results in decreased expression of ZNF772 mRNA (PMID 29691375)
- [Dronabinol results in decreased susceptibility to Potassium Chloride] which results in decreased expression of ZNF813 mRNA (PMID 29691375)

Effects on cell and tissue processes:
- Cannabidiol affects the reaction [[Potassium Chloride results in increased calcium channel activity] which results in increased abundance of Calcium], in Pluripotent Stem Cells, Cells, Cultured, Neurons, Cytosol (PMID 32733202)
- Cannabidiol affects the reaction [[Potassium Chloride results in increased calcium channel activity] which results in increased uptake of Calcium], in Pluripotent Stem Cells, Cells, Cultured, Neurons (PMID 32733202)
- Dronabinol affects the reaction [[Potassium Chloride results in increased calcium channel activity] which results in increased abundance of Calcium], in Pluripotent Stem Cells, Cells, Cultured, Neurons, Cytosol (PMID 32733202)
- Dronabinol inhibits the reaction [[Potassium Chloride results in increased calcium channel activity] which results in increased uptake of Calcium], in Pluripotent Stem Cells, Cells, Cultured, Neurons (PMID 32733202)
- EG-018 affects the reaction [[Potassium Chloride results in increased calcium channel activity] which results in increased abundance of Calcium], in Pluripotent Stem Cells, Cells, Cultured, Neurons, Cytosol (PMID 32733202)
- EG-018 inhibits the reaction [[Potassium Chloride results in increased calcium channel activity] which results in increased uptake of Calcium], in Pluripotent Stem Cells, Cells, Cultured, Neurons (PMID 32733202)
- Potassium Chloride results in increased calcium channel activity, in Pluripotent Stem Cells, Cells, Cultured, Neurons (PMID 32733202)
- [Potassium Chloride results in increased calcium channel activity] which results in increased abundance of Calcium, in Pluripotent Stem Cells, Cells, Cultured, Neurons, Cytosol (PMID 32733202)
- THJ-018 affects the reaction [[Potassium Chloride results in increased calcium channel activity] which results in increased abundance of Calcium], in Pluripotent Stem Cells, Cells, Cultured, Neurons, Cytosol (PMID 32733202)
- Potassium Chloride affects cellular calcium ion homeostasis, in Neurons (PMID 33713149)
- Potassium Chloride affects cellular calcium ion homeostasis, in Neurons, Cell Line, Tumor (PMID 33778899)
- Potassium Chloride inhibits the reaction [Calcimycin results in increased plasma membrane phospholipid scrambling], in Erythrocytes (PMID 27771709)
- Potassium Chloride inhibits the reaction [lysophosphatidic acid results in increased plasma membrane phospholipid scrambling], in Erythrocytes (PMID 27771709)
- Dieldrin inhibits the reaction [Potassium Chloride results in increased positive regulation of cytosolic calcium ion concentration], in Neural Stem Cells, Cell Line, Tumor (PMID 28774849)
- dinoseb inhibits the reaction [Potassium Chloride results in increased positive regulation of cytosolic calcium ion concentration], in Neural Stem Cells, Cell Line, Tumor (PMID 28774849)
- enilconazole inhibits the reaction [Potassium Chloride results in increased positive regulation of cytosolic calcium ion concentration], in Neural Stem Cells, Cell Line, Tumor (PMID 28774849)
- Hexachlorocyclohexane inhibits the reaction [Potassium Chloride results in increased positive regulation of cytosolic calcium ion concentration], in Neural Stem Cells, Cell Line, Tumor (PMID 28774849)
- Potassium Chloride results in increased positive regulation of cytosolic calcium ion concentration, in Induced Pluripotent Stem Cells, Neurons, Cells, Cultured (PMID 25906356)
- Potassium Chloride results in increased positive regulation of cytosolic calcium ion concentration, in Neural Stem Cells, Cell Line, Tumor (PMID 28774849, 34628512)
- Rotenone inhibits the reaction [Potassium Chloride results in increased positive regulation of cytosolic calcium ion concentration], in Neural Stem Cells, Cell Line, Tumor (PMID 28774849)
- Potassium Chloride affects positive regulation of DNA binding (PMID 9879984)
- Potassium Chloride results in increased positive regulation of membrane depolarization, in Induced Pluripotent Stem Cells, Neurons (PMID 29691375)
- KNG1 protein inhibits the reaction [Potassium Chloride results in increased positive regulation of vasoconstriction], in Subcutaneous Tissue, Arteries (PMID 30033381)
- Nitric Oxide deficiency inhibits the reaction [KNG1 protein inhibits the reaction [Potassium Chloride results in increased positive regulation of vasoconstriction]], in Subcutaneous Tissue, Arteries (PMID 30033381)
- Nitroglycerin inhibits the reaction [Potassium Chloride results in increased positive regulation of vasoconstriction], in Subcutaneous Tissue, Arteries (PMID 30033381)
- Potassium Chloride results in increased positive regulation of vasoconstriction, in Umbilical Arteries (PMID 29580985)
- Potassium Chloride results in increased positive regulation of vasoconstriction, in Subcutaneous Tissue, Arteries (PMID 30033381)
- titanium dioxide promotes the reaction [Nitroglycerin inhibits the reaction [Potassium Chloride results in increased positive regulation of vasoconstriction]], in Subcutaneous Tissue, Arteries (PMID 30033381)
- tributyltin inhibits the reaction [Potassium Chloride results in increased positive regulation of vasoconstriction], in Umbilical Arteries (PMID 29580985)
- Dronabinol inhibits the reaction [Potassium Chloride results in increased regulation of DNA-templated transcription], in Induced Pluripotent Stem Cells, Neurons (PMID 29691375)
- Potassium Chloride results in increased regulation of DNA-templated transcription, in Induced Pluripotent Stem Cells, Neurons (PMID 29691375)
- Amrinone inhibits the reaction [Potassium Chloride results in increased vasoconstriction], in Pulmonary Artery (PMID 8675527)
- Calcium deficiency inhibits the reaction [Potassium Chloride results in increased vasoconstriction], in Umbilical Veins (PMID 37816450)
- Eugenol inhibits the reaction [Potassium Chloride results in increased vasoconstriction], in Umbilical Arteries (PMID 35318036)
- Farnesol analog inhibits the reaction [Potassium Chloride results in increased vasoconstriction], in Umbilical Veins (PMID 37816450)
- Fluphenazine inhibits the reaction [Potassium Chloride results in increased vasoconstriction], in Radial Artery (PMID 18678507)
- Mifepristone affects the reaction [Potassium Chloride results in increased vasoconstriction], in Umbilical Arteries (PMID 21757059)
- Nifedipine inhibits the reaction [Potassium Chloride results in increased vasoconstriction], in Umbilical Arteries (PMID 35321852)
- Nifedipine inhibits the reaction [Potassium Chloride results in increased vasoconstriction], in Umbilical Veins (PMID 37816450)
- Nifedipine inhibits the reaction [tetrabromobisphenol A inhibits the reaction [Potassium Chloride results in increased vasoconstriction]], in Umbilical Arteries (PMID 35321852)
- Nitroprusside inhibits the reaction [Potassium Chloride results in increased vasoconstriction], in Umbilical Arteries (PMID 35321852)
- Nitroprusside promotes the reaction [tetrabromobisphenol A inhibits the reaction [Potassium Chloride results in increased vasoconstriction]], in Umbilical Arteries (PMID 35321852)
- Potassium Chloride results in increased vasoconstriction, in Umbilical Arteries (PMID 21757059, 35318036, 35321852)
- Potassium Chloride results in increased vasoconstriction, in Pulmonary Artery (PMID 8675527)
- Potassium Chloride results in increased vasoconstriction, in Mammary Arteries (PMID 15770431)
- Potassium Chloride results in increased vasoconstriction, in Radial Artery (PMID 18678507)
- Potassium Chloride results in increased vasoconstriction, in Umbilical Veins (PMID 37816450)
- Sertraline inhibits the reaction [Potassium Chloride results in increased vasoconstriction], in Mammary Arteries (PMID 15770431)
- tetrabromobisphenol A inhibits the reaction [Potassium Chloride results in increased vasoconstriction], in Umbilical Arteries (PMID 35321852)
- Barium promotes the reaction [Ouabain inhibits the reaction [Potassium Chloride results in increased vasodilation]], in Coronary Vessels (PMID 21076023)
- Ouabain inhibits the reaction [Potassium Chloride results in increased vasodilation], in Coronary Vessels (PMID 21076023)
- Potassium Chloride results in increased vasodilation, in Coronary Vessels (PMID 21076023)
